Organism: Homo sapiens

Regulation collected from pathway and interaction resources:
1. AR (Androgen receptor) regulates transcription of [this gene product] [HTRIdb; PMID 20610535]
2. E2F4 (Transcription factor E2F4) regulates transcription of [this gene product] [HTRIdb; PMID 17531812]
3. Binding partners, no direction known: PALS1 [HPRD, IntAct, KEGG; PMID 15914641]

Intercellular roles and location: intracellular

Target: MPP4
Identifier: Q96JB8
Protein name: MAGUK p55 subfamily member 4